RHEA:84239: brassinolide(in) + ATP + H2O = brassinolide(out) + ADP + phosphate + H(+)

Participants:
- brassinolide (inside): CHEBI:28277; formula C28H48O6, charge 0; SMILES CC(C)[C@H](C)[C@@H](O)[C@H](O)[C@@H](C)[C@H]1CC[C@H]2[C@@H]3COC(=O)[C@H]4C[C@H](O)[C@H](O)C[C@]4(C)[C@H]3CC[C@]12C
- ATP [ATP(4−)]: CHEBI:30616; formula C10H12N5O13P3, charge -4; SMILES Nc1ncnc2c1ncn2[C@@H]1O[C@H](COP(=O)([O-])OP(=O)([O-])OP(=O)([O-])[O-])[C@@H](O)[C@H]1O
- H2O [water]: CHEBI:15377; formula H2O, charge 0; SMILES O
- brassinolide (outside): CHEBI:28277; formula C28H48O6, charge 0; SMILES CC(C)[C@H](C)[C@@H](O)[C@H](O)[C@@H](C)[C@H]1CC[C@H]2[C@@H]3COC(=O)[C@H]4C[C@H](O)[C@H](O)C[C@]4(C)[C@H]3CC[C@]12C
- ADP [ADP(3−)]: CHEBI:456216; formula C10H12N5O10P2, charge -3; SMILES Nc1ncnc2c1ncn2[C@@H]1O[C@H](COP(=O)([O-])OP(=O)([O-])[O-])[C@@H](O)[C@H]1O
- phosphate [hydrogenphosphate]: CHEBI:43474; formula HO4P, charge -2; SMILES O=P([O-])([O-])O
- H(+) [hydron]: CHEBI:15378; formula H, charge 1; SMILES [H+]
Reaction SMILES (left to right): [H][C@@]12COC(=O)[C@@]3([H])C[C@H](O)[C@H](O)C[C@]3(C)[C@@]1([H])CC[C@@]1(C)[C@@]2([H])CC[C@]1([H])[C@H](C)[C@@H](O)[C@H](O)[C@@H](C)C(C)C.NC1=NC=NC2=C1N=CN2[C@@H]1O[C@H](COP(=O)([O-])OP(=O)([O-])OP(=O)([O-])[O-])[C@@H](O)[C@H]1O.[H]O[H]>>[H][C@@]12COC(=O)[C@@]3([H])C[C@H](O)[C@H](O)C[C@]3(C)[C@@]1([H])CC[C@@]1(C)[C@@]2([H])CC[C@]1([H])[C@H](C)[C@@H](O)[C@H](O)[C@@H](C)C(C)C.NC1=NC=NC2=C1N=CN2[C@@H]1O[C@H](COP(=O)([O-])OP(=O)([O-])[O-])[C@@H](O)[C@H]1O.O=P([O-])([O-])O.[H+]
Status: approved, transport across a membrane, chemically balanced.

Enzymes curated in Swiss-Prot (2 proteins, 1 organisms):
- Arabidopsis thaliana (Mouse-ear cress): ABCB19, ABC transporter B family member 19 (Q9LJX0; physiological direction left-to-right; experimental; PMID:38513023, PMID:39497419); ABCB1, ABC transporter B family member 1 (Q9ZR72; physiological direction left-to-right; experimental; PMID:39497419)

Literature: PMID:39497419, PMID:38513023
